A KEGG ortholog group

[Reactions catalysed]
* 3-Hydroxypropionyl-CoA + Orthophosphate + ADP <=> 3-Hydroxypropanoate + CoA + ATP (R03157)

[Pathways]
* Carbon fixation pathways in prokaryotes (map00720)
* Metabolic pathways (map01100)
* Microbial metabolism in diverse environments (map01120)

The ortholog described above: 3-hydroxypropionyl-CoA synthetase (ADP-forming)
KEGG ortholog K18594
EC: 6.2.1.-

[Cross-references]
* COG: COG1042

[References]
* Konneke M et al. Ammonia-oxidizing archaea use the most energy-efficient aerobic pathway for CO2 fixation. Proc Natl Acad Sci U S A 111:8239-44 (2014) PMID:24843170
